EC 1.1.99.27: (R)-pantolactone dehydrogenase (flavin)

Other names: (R)-pantoyllactone dehydrogenase (flavin); 2-dehydropantolactone reductase (flavin); 2-dehydropantoyl-lactone reductase (flavin)
Class: Oxidoreductases (EC 1.-.-.-) > Acting on the CH-OH group of donors (EC 1.1.-.-) > With other acceptors (EC 1.1.99.-)
Reaction catalysed:
- (R)-pantolactone + A = 2-dehydropantolactone + AH2
Rhea reactions: (R)-pantolactone + A = 2-dehydropantolactone + AH2 (RHEA:21004)
Comments:
- High specificity for (R)-pantolactone.
- Phenazine methosulfate (PMS) can act as acceptor.
- The enzyme has been studied in Nocardia asteroides and shown to be membrane-bound and induced by 1,2-propanediol.
